Organism: Homo sapiens

Receptors in cell-cell communication lists:
1. ICOS (Inducible T-cell costimulator): listed by CellChatDB (via LIANA), CellChatDB v2, CellPhoneDB v5, CellTalkDB, Cellinker (via LIANA), ConnectomeDB2025, ICELLNET (via LIANA), ICELLNET v2, LIANA consensus, LRdb, NicheNet v1, NicheNet v2, OmniPath ligrecextra, connectomeDB2020, iTALK; ICOS signalling; cell-cell contact; ligand-receptor; Checkpoint: B7; plasma membrane ligand; inferred from the human pair; stimulation; checkpoint; PMID 23954143, 14599850, 10617205, 10657606, 29879883, 21955433, 11956294, 33033255, 16951355, 11023515, 27559335, 25769613
2. CD28 (T-cell-specific surface glycoprotein CD28): listed by CellChatDB (via LIANA), CellChatDB v2, Cellinker (via LIANA), ConnectomeDB2025, ICELLNET (via LIANA), ICELLNET v2, LIANA consensus, NicheNet v1, NicheNet v2, OmniPath ligrecextra, connectomeDB2020; ICOS signalling; cell-cell contact; KEGG: hsa04514; Checkpoint: B7; plasma membrane ligand; PMID 21530327, 23470321, 32589946
3. CTLA4 (Cytotoxic T-lymphocyte protein 4): listed by CellChatDB (via LIANA), CellChatDB v2, Cellinker (via LIANA), ConnectomeDB2025, ICELLNET (via LIANA), ICELLNET v2, LIANA consensus, NicheNet v1, NicheNet v2, OmniPath ligrecextra, connectomeDB2020; ICOS signalling; cell-cell contact; KEGG: hsa04514; Checkpoint: B7; plasma membrane ligand; PMID 21530327, 32589946
4. NTM (Neurotrimin): listed by Cellinker (via LIANA), NicheNet v2

Ligand: ICOSLG
Protein name: ICOS ligand